Reaction: NADH (MNXM10) + H(+) (MNXM1) + oxaloacetate (MNXM46) = (R)-malate (MNXM1608) + NAD(+) (MNXM8)
Mass and charge balanced.
Compounds:
- NADH (MNXM10; chebi:57945), C21H27N7O14P2, charge -2, SMILES NC(=O)C1=CN([C@@H]2O[C@H](COP(=O)([O-])OP(=O)([O-])OC[C@H]3O[C@@H](N4C=NC5=C4N=CN=C5N)[C@H](O)[C@@H]3O)[C@@H](O)[C@H]2O)C=CC1
- H(+) (MNXM1; mnx:PROTON), H, charge 1, SMILES [H+]
- oxaloacetate (MNXM46; chebi:16452), C4H2O5, charge -2, SMILES O=C([O-])CC(=O)C(=O)[O-]
- (R)-malate (MNXM1608; chebi:15588), C4H4O5, charge -2, SMILES O=C([O-])C[C@@H](O)C(=O)[O-]
- NAD(+) (MNXM8; chebi:57540), C21H26N7O14P2, charge -1, SMILES NC(=O)C1=CC=C[N+]([C@@H]2O[C@H](COP(=O)([O-])OP(=O)([O-])OC[C@H]3O[C@@H](N4C=NC5=C4N=CN=C5N)[C@H](O)[C@@H]3O)[C@@H](O)[C@H]2O)=C1

The same reaction in each source database:
- MetaCyc: (R)-malate + NAD+ => oxaloacetate + NADH + H+
- SABIO-RK: NAD+ + D-Malate = NADH + H+ + Oxaloacetate

Names: D-lactate dehydrogenase; (S)-malate dehydrogenase (NAD(+), oxaloacetate-forming)
EC numbers: 1.1.1.28 (D-lactate dehydrogenase); 1.1.1.37 ((S)-malate dehydrogenase (NAD(+), oxaloacetate-forming))
Source identifiers: MetaCyc RXN-23715, SABIO-RK 9744
MetaNetX MNXR133959
